RHEA:17225: 6-hydroxynicotinate reductase

Enzyme classification: EC 1.3.7.1, 6-hydroxynicotinate reductase
Equation: 1,4,5,6-tetrahydro-6-oxonicotinate + oxidized 2[4Fe-4S]-[ferredoxin] = 6-hydroxynicotinate + reduced 2[4Fe-4S]-[ferredoxin] + 2 H(+)
Left side:
- 1,4,5,6-tetrahydro-6-oxonicotinate: CHEBI:57777; formula C6H6NO3, charge -1; SMILES O=C1CCC(C(=O)[O-])=CN1
- oxidized 2[4Fe-4S]-[ferredoxin]: GENERIC:10004; reactive part [4Fe-4S](2+) cluster (CHEBI:33722, position 1); reactive part [4Fe-4S](2+) cluster (CHEBI:33722, position 2)
Right side:
- 6-hydroxynicotinate [6-hydroxynicotinate(1−)]: CHEBI:57664; formula C6H4NO3, charge -1; SMILES O=C([O-])c1ccc(O)nc1
- reduced 2[4Fe-4S]-[ferredoxin]: GENERIC:10002; reactive part [4Fe-4S](1+) cluster (CHEBI:33723, position 1); reactive part [4Fe-4S](1+) cluster (CHEBI:33723, position 2)
- 2 x H(+) [hydron]: CHEBI:15378; formula H, charge 1; SMILES [H+]
Reaction SMILES (left to right): O=C1CCC(C(=O)[O-])=CN1.[SH]12[Fe]3[SH]4[Fe]1[SH]1[Fe+]2[SH]3[Fe+]41.[SH]12[Fe]3[SH]4[Fe]1[SH]1[Fe+]2[SH]3[Fe+]41>>O=C([O-])C1=CC=C(O)N=C1.[SH]12[Fe]3[SH]4[Fe]1[SH]1[Fe]2[SH]3[Fe+]41.[SH]12[Fe]3[SH]4[Fe]1[SH]1[Fe]2[SH]3[Fe+]41.[H+].[H+]
Status: approved, chemically balanced.
Gene Ontology function: GO:0047595 6-hydroxynicotinate reductase activity
Cross-references: MetaCyc 6-HYDROXYNICOTINATE-REDUCTASE-RXN; KEGG R03164

Enzymes curated in Swiss-Prot (1 proteins, 1 organisms):
- Eubacterium barkeri (Clostridium barkeri): Hnr, 6-hydroxynicotinate reductase (Q0QLF7; experimental; PMID:5767303)

Literature: PMID:5767303
